Equation: acetoacetyl-CoA + acetyl-CoA + H2O = (3S)-3-hydroxy-3-methylglutaryl-CoA + CoA + H(+)
Participants:
- acetoacetyl-CoA [acetoacetyl-CoA(4−)]: CHEBI:57286; formula C25H36N7O18P3S, charge -4; SMILES CC(=O)CC(=O)SCCNC(=O)CCNC(=O)[C@H](O)C(C)(C)COP(=O)([O-])OP(=O)([O-])OC[C@H]1O[C@@H](n2cnc3c(N)ncnc32)[C@H](O)[C@@H]1OP(=O)([O-])[O-]
- acetyl-CoA [acetyl-CoA(4−)]: CHEBI:57288; formula C23H34N7O17P3S, charge -4; SMILES CC(=O)SCCNC(=O)CCNC(=O)[C@H](O)C(C)(C)COP(=O)([O-])OP(=O)([O-])OC[C@H]1O[C@@H](n2cnc3c(N)ncnc32)[C@H](O)[C@@H]1OP(=O)([O-])[O-]
- H2O [water]: CHEBI:15377; formula H2O, charge 0; SMILES O
- (3S)-3-hydroxy-3-methylglutaryl-CoA [(3S)-3-hydroxy-3-methylglutaryl-CoA(5−)]: CHEBI:43074; formula C27H39N7O20P3S, charge -5; SMILES CC(C)(COP(=O)([O-])OP(=O)([O-])OC[C@H]1O[C@@H](n2cnc3c(N)ncnc32)[C@H](O)[C@@H]1OP(=O)([O-])[O-])[C@@H](O)C(=O)NCCC(=O)NCCSC(=O)C[C@@](C)(O)CC(=O)[O-]
- CoA [coenzyme A(4−)]: CHEBI:57287; formula C21H32N7O16P3S, charge -4; SMILES CC(C)(COP(=O)([O-])OP(=O)([O-])OC[C@H]1O[C@@H](n2cnc3c(N)ncnc32)[C@H](O)[C@@H]1OP(=O)([O-])[O-])[C@@H](O)C(=O)NCCC(=O)NCCS
- H(+) [hydron]: CHEBI:15378; formula H, charge 1; SMILES [H+]
Reaction SMILES (left to right): CC(=O)CC(=O)SCCNC(=O)CCNC(=O)[C@H](O)C(C)(C)COP(=O)([O-])OP(=O)([O-])OC[C@H]1O[C@@H](N2C=NC3=C2N=CN=C3N)[C@H](O)[C@@H]1OP(=O)([O-])[O-].CC(=O)SCCNC(=O)CCNC(=O)[C@H](O)C(C)(C)COP(=O)([O-])OP(=O)([O-])OC[C@H]1O[C@@H](N2C=NC3=C2N=CN=C3N)[C@H](O)[C@@H]1OP(=O)([O-])[O-].[H]O[H]>>CC(C)(COP(=O)([O-])OP(=O)([O-])OC[C@H]1O[C@@H](N2C=NC3=C2N=CN=C3N)[C@H](O)[C@@H]1OP(=O)([O-])[O-])[C@@H](O)C(=O)NCCC(=O)NCCSC(=O)C[C@@](C)(O)CC(=O)[O-].CC(C)(COP(=O)([O-])OP(=O)([O-])OC[C@H]1O[C@@H](N2C=NC3=C2N=CN=C3N)[C@H](O)[C@@H]1OP(=O)([O-])[O-])[C@@H](O)C(=O)NCCC(=O)NCCS.[H+]
Status: approved, chemically balanced.

Enzymes curated in Swiss-Prot (75 proteins, 69 organisms):
- Arabidopsis thaliana (Mouse-ear cress): HMGS (P54873; experimental; PMID:8566777)
- Cricetulus griseus (Chinese hamster) (Cricetulus barabensis griseus): HMGCS1 (P13704; physiological direction left-to-right; experimental; PMID:2869035)
- Enterococcus faecalis (Streptococcus faecalis): mvaS (Q9FD71; experimental; PMID:12107122, PMID:23794621)
- Gallus gallus (Chicken): HMGCS1 (P23228; physiological direction left-to-right; experimental; PMID:7696316)
- Haloferax volcanii (strain ATCC 29605 / DSM 3757 / JCM 8879 / NBRC 14742 / NCIMB 2012 / VKM B-1768 / DS2) (Halobacterium volcanii): hmgB (D4GWR6; experimental; PMID:23794621)
- Homo sapiens (Human): HMGCS2 (P54868; physiological direction left-to-right; experimental; PMID:11228257, PMID:23751782, PMID:29597274); HMGCS1 (Q01581; physiological direction left-to-right; experimental; PMID:39531736, PMID:7913309)
- Methanothermococcus thermolithotrophicus (Methanococcus thermolithotrophicus): (A0A384E143; physiological direction left-to-right; experimental; PMID:29531083)
- Mus musculus (Mouse): Hmgcs2 (P54869; physiological direction left-to-right; experimental; PMID:24315375); Hmgcs1 (Q8JZK9; physiological direction left-to-right; by similarity)
- Mycosarcoma maydis (Corn smut fungus) (Ustilago maydis): hcs1 (Q4P3F1; experimental; PMID:20070524)
- Aeropyrum pernix (strain ATCC 700893 / DSM 11879 / JCM 9820 / NBRC 100138 / K1): APE_1873.1 (Q9YAS0; physiological direction left-to-right; by sequence model)
- Archaeoglobus fulgidus (strain ATCC 49558 / DSM 4304 / JCM 9628 / NBRC 100126 / VC-16): AF_2415 (O30256; physiological direction left-to-right; by sequence model)
- Aspergillus fumigatus (strain ATCC MYA-4609 / CBS 101355 / FGSC A1100 / Af293) (Neosartorya fumigata): erg13A (Q4WBQ3; physiological direction left-to-right; by similarity); erg13B (Q4WXT8; physiological direction left-to-right; by similarity)
- Blattella germanica (German cockroach) (Blatta germanica): HMGCS-2 (P54870; by sequence model); HMGCS-1 (P54961; by sequence model)
- Bos taurus (Bovine): HMGCS2 (Q2KIE6; physiological direction left-to-right; by similarity)
- Caenorhabditis elegans: hmgs-1 (P54871; by sequence model)
- Caldivirga maquilingensis (strain ATCC 700844 / DSM 13496 / JCM 10307 / IC-167): Cmaq_1240 (A8ME61; physiological direction left-to-right; by sequence model)
- Candida albicans (strain SC5314 / ATCC MYA-2876) (Yeast): ERG13 (A0A1D8PTW6; physiological direction left-to-right; by similarity)
- Danio rerio (Zebrafish) (Brachydanio rerio): hmgcs1 (A0A8M1PIL7; physiological direction left-to-right; by similarity)
- Dictyostelium discoideum (Social amoeba): hgsA (P54872); hgsB (Q86HL5)
- Fusarium sp: g431 (A0A6S5ZZ88; physiological direction left-to-right; by similarity)
- Ganoderma lucidum (Ling zhi medicinal fungus) (Bracket fungus): HMGS (K7PL94; physiological direction left-to-right; by similarity)
- Gibberella zeae (strain ATCC MYA-4620 / CBS 123657 / FGSC 9075 / NRRL 31084 / PH-1) (Wheat head blight fungus) (Fusarium graminearum): RGE13 (I1RY35; physiological direction left-to-right; curator inference; PMID:30874562)
- Metallosphaera sedula (strain ATCC 51363 / DSM 5348 / JCM 9185 / NBRC 15509 / TH2): Msed_1646 (A4YH99; physiological direction left-to-right; by sequence model)
- Methanobrevibacter smithii (strain ATCC 35061 / DSM 861 / OCM 144 / PS): Msm_1561 (A5UNI8; physiological direction left-to-right; by sequence model)
- Methanocaldococcus jannaschii (strain ATCC 43067 / DSM 2661 / JAL-1 / JCM 10045 / NBRC 100440) (Methanococcus jannaschii): MJ1546 (Q58941; physiological direction left-to-right; by sequence model)
- Methanocella arvoryzae (strain DSM 22066 / NBRC 105507 / MRE50): UNCMA_25380 (Q0W7K1; physiological direction left-to-right; by sequence model)
- Methanococcoides burtonii (strain DSM 6242 / NBRC 107633 / OCM 468 / ACE-M): Mbur_1932 (Q12UR3; physiological direction left-to-right; by sequence model)
- Methanococcus maripaludis (strain C5 / ATCC BAA-1333): MmarC5_0379 (A4FWW6; physiological direction left-to-right; by sequence model)
- Methanococcus maripaludis (strain C6 / ATCC BAA-1332): MmarC6_1461 (A9AAA1; physiological direction left-to-right; by sequence model)
- Methanococcus maripaludis (strain C7 / ATCC BAA-1331): MmarC7_0458 (A6VGF1; physiological direction left-to-right; by sequence model)
- Methanococcus maripaludis (strain DSM 14266 / JCM 13030 / NBRC 101832 / S2 / LL): MMP1211 (Q6LXY3; physiological direction left-to-right; by sequence model)
- Methanococcus vannielii (strain ATCC 35089 / DSM 1224 / JCM 13029 / OCM 148 / SB): Mevan_0526 (A6UPL1; physiological direction left-to-right; by sequence model)
- Methanopyrus kandleri (strain AV19 / DSM 6324 / JCM 9639 / NBRC 100938): MK1379 (Q8TVL0; physiological direction left-to-right; by sequence model)
- Methanosarcina acetivorans (strain ATCC 35395 / DSM 2834 / JCM 12185 / C2A): MA_4041 (Q8TIV0; physiological direction left-to-right; by sequence model)
- Methanosarcina barkeri (strain Fusaro / DSM 804): Mbar_A0551 (Q46F10; physiological direction left-to-right; by sequence model)
- Methanosarcina mazei (strain ATCC BAA-159 / DSM 3647 / Goe1 / Go1 / JCM 11833 / OCM 88) (Methanosarcina frisia): MM_0871 (Q8PYJ0; physiological direction left-to-right; by sequence model)
- Methanosphaera stadtmanae (strain ATCC 43021 / DSM 3091 / JCM 11832 / MCB-3): Msp_0117 (Q2NHU7; physiological direction left-to-right; by sequence model)
- Methanothermobacter thermautotrophicus (strain ATCC 29096 / DSM 1053 / JCM 10044 / NBRC 100330 / Delta H) (Methanobacterium thermoautotrophicum): MTH_792 (O26883; physiological direction left-to-right; by sequence model)
- Methanothrix thermoacetophila (strain DSM 6194 / JCM 14653 / NBRC 101360 / PT) (Methanosaeta thermophila): Mthe_1390 (A0B8Z1; physiological direction left-to-right; by sequence model)
- Picrophilus torridus (strain ATCC 700027 / DSM 9790 / JCM 10055 / NBRC 100828 / KAW 2/3): PTO0384 (Q6L233; physiological direction left-to-right; by sequence model)
- Pongo abelii (Sumatran orangutan) (Pongo pygmaeus abelii): HMGCS1 (Q5R7Z9; physiological direction left-to-right; by similarity)
- Pyrobaculum aerophilum (strain ATCC 51768 / DSM 7523 / JCM 9630 / CIP 104966 / NBRC 100827 / IM2): PAE2185 (Q8ZVP4; physiological direction left-to-right; by sequence model)
- Pyrobaculum arsenaticum (strain DSM 13514 / JCM 11321 / PZ6): Pars_0793 (A4WJ12; physiological direction left-to-right; by sequence model)
- Pyrobaculum calidifontis (strain DSM 21063 / JCM 11548 / VA1): Pcal_1082 (A3MV40; physiological direction left-to-right; by sequence model)
- Pyrobaculum islandicum (strain DSM 4184 / JCM 9189 / GEO3): Pisl_0811 (A1RSQ5; physiological direction left-to-right; by sequence model)
- Pyrobaculum neutrophilum (strain DSM 2338 / JCM 9278 / NBRC 100436 / V24Sta) (Thermoproteus neutrophilus): Tneu_1356 (B1Y953; physiological direction left-to-right; by sequence model)
- Pyrococcus abyssi (strain GE5 / Orsay): acaA (Q9UYY8; physiological direction left-to-right; by sequence model)
- Pyrococcus furiosus (strain ATCC 43587 / DSM 3638 / JCM 8422 / Vc1): PF0972 (Q51798; physiological direction left-to-right; by sequence model)
- Pyrococcus horikoshii (strain ATCC 700860 / DSM 12428 / JCM 9974 / NBRC 100139 / OT-3): PH0677 (O58410; physiological direction left-to-right; by sequence model)
- Rattus norvegicus (Rat): Hmgcs1 (P17425; physiological direction left-to-right; by similarity); Hmgcs2 (P22791; physiological direction left-to-right; by similarity)
- Saccharolobus islandicus (strain L.S.2.15 / Lassen #1) (Sulfolobus islandicus): LS215_1695 (C3MQN6; physiological direction left-to-right; by sequence model)
- Saccharolobus islandicus (strain M.14.25 / Kamchatka #1) (Sulfolobus islandicus): M1425_1587 (C3MWN6; physiological direction left-to-right; by sequence model)
- Saccharolobus islandicus (strain M.16.27) (Sulfolobus islandicus): M1627_1703 (C3N6F6; physiological direction left-to-right; by sequence model)
- Saccharolobus islandicus (strain M.16.4 / Kamchatka #3) (Sulfolobus islandicus): M164_1584 (C4KHX1; physiological direction left-to-right; by sequence model)
- Saccharolobus islandicus (strain Y.G.57.14 / Yellowstone #1) (Sulfolobus islandicus): YG5714_1591 (C3NEW4; physiological direction left-to-right; by sequence model)
- Saccharolobus islandicus (strain Y.N.15.51 / Yellowstone #2) (Sulfolobus islandicus): YN1551_1245 (C3NGT0; physiological direction left-to-right; by sequence model)
- Saccharolobus solfataricus (strain ATCC 35092 / DSM 1617 / JCM 11322 / P2) (Sulfolobus solfataricus): SSO0535 (Q9UWU0; physiological direction left-to-right; by sequence model)
- Saccharomyces cerevisiae (strain ATCC 204508 / S288c) (Baker's yeast): ERG13 (P54839; physiological direction left-to-right; curator inference; PMID:12702274)
- Schizosaccharomyces pombe (strain 972 / ATCC 24843) (Fission yeast): hcs1 (P54874; physiological direction left-to-right; curator inference; PMID:8750242)
- Sulfolobus acidocaldarius (strain ATCC 33909 / DSM 639 / JCM 8929 / NBRC 15157 / NCIMB 11770): Saci_1362 (Q4J933; physiological direction left-to-right; by sequence model)
- Sulfurisphaera tokodaii (strain DSM 16993 / JCM 10545 / NBRC 100140 / 7) (Sulfolobus tokodaii): STK_13490 (Q971K8; physiological direction left-to-right; by sequence model)
- Sus scrofa (Pig): HMGCS2 (O02734; physiological direction left-to-right; by similarity)
- Thermococcus gammatolerans (strain DSM 15229 / JCM 11827 / EJ3): TGAM_0461 (C5A401; physiological direction left-to-right; by sequence model)
- Thermococcus kodakarensis (strain ATCC BAA-918 / JCM 12380 / KOD1) (Pyrococcus kodakaraensis (strain KOD1)): TK0181 (Q5JFL6; physiological direction left-to-right; by sequence model)
- Thermococcus onnurineus (strain NA1): TON_1301 (B6YXH7; physiological direction left-to-right; by sequence model)
- Thermococcus sibiricus (strain DSM 12597 / MM 739): TSIB_0799 (C6A2L5; physiological direction left-to-right; by sequence model)
- Thermoplasma acidophilum (strain ATCC 25905 / DSM 1728 / JCM 9062 / NBRC 15155 / AMRC-C165): Ta1455 (Q9HI87; physiological direction left-to-right; by sequence model)
- Thermoplasma volcanium (strain ATCC 51530 / DSM 4299 / JCM 9571 / NBRC 15438 / GSS1): TV0132 (Q97CG9; physiological direction left-to-right; by sequence model)
- Zymoseptoria tritici (strain CBS 115943 / IPO323) (Speckled leaf blotch fungus) (Septoria tritici): ERG13 (F9X3D9; physiological direction left-to-right; by similarity)

Literature: PMID:12107122, PMID:23794621, PMID:8566777, PMID:24315375

Enzyme classification: EC 2.3.3.10, hydroxymethylglutaryl-CoA synthase
Gene Ontology function: GO:0004421 hydroxymethylglutaryl-CoA synthase activity
Cross-references: Reactome R-HSA-191323.5; Reactome R-HSA-73918.4; MetaCyc HYDROXYMETHYLGLUTARYL-COA-SYNTHASE-RXN; KEGG R01978
Rhea entry RHEA:10188.
